Organism: Cellvibrio japonicus (strain Ueda107) (Pseudomonas fluorescens subsp. cellulosa)

Sub-pathway: menaquinol from 1,4-dihydroxy-2-naphthoate
Step 2 of 2: Ubiquinone/menaquinone biosynthesis C-methyltransferase UbiE, gene ubiE (CJA_3643), UniProt B3PH48, EC 2.1.1.163, 2.1.1.201
  a 2-demethylmenaquinol + S-adenosyl-L-methionine = a menaquinol + S-adenosyl-L-homocysteine + H(+) [RHEA:42640]
  a 2-methoxy-6-(all-trans-polyprenyl)benzene-1,4-diol + S-adenosyl-L-methionine = a 5-methoxy-2-methyl-3-(all-trans-polyprenyl)benzene-1,4-diol + S-adenosyl-L-homocysteine + H(+) [RHEA:28286]
  Function: Methyltransferase required for the conversion of demethylmenaquinol (DMKH2) to menaquinol (MKH2) and the conversion of 2-polyprenyl-6-methoxy-1,4-benzoquinol (DDMQH2) to 2-polyprenyl-3-methyl-6-methoxy-1,4-benzoquinol (DMQH2).
  Evidence for the pathway: by sequence model

Pathway: menaquinone biosynthesis (quinol/quinone metabolism) in Cellvibrio japonicus (strain Ueda107) (Pseudomonas fluorescens subsp. cellulosa).
